ARVCF
Type: protein
Organism: Homo sapiens
Identifier: O00192
Protein name: Splicing regulator ARVCF

Targets:
1. ARVCF stabilizes CDH1 by binding. PMID 14610055
2. ARVCF stabilizes CDH2 by binding. PMID 14610055
3. ARVCF stabilizes CDH3 by binding. PMID 14610055
4. ARVCF stabilizes CDH5 by binding. PMID 14610055
5. ARVCF up-regulates the activity of ERBIN by binding. PMID 11821434